Reaction: Extracellular lipopolysaccharide group O:50 with a long O antigen polysaccharide (MNXM1092153) [side 1] = Extracellular lipopolysaccharide group O:50 with a long O antigen polysaccharide (MNXM1092153) [side 2]
Mass and charge balanced. Transport between compartments.
Compounds:
- Extracellular lipopolysaccharide group O:50 with a long O antigen polysaccharide (MNXM1092153; biggM:LPS50__L)

The same reaction in each source database:
- BiGG: Extracellular lipopolysaccharide group O:50 with a long O antigen polysaccharide [model boundary] = Extracellular lipopolysaccharide group O:50 with a long O antigen polysaccharide [extracellular]
- BiGG: Extracellular lipopolysaccharide group O:50 with a long O antigen polysaccharide [extracellular] = Extracellular lipopolysaccharide group O:50 with a long O antigen polysaccharide [periplasm]

Names: Lipopolysaccharide with a long O-antigenconsisting of 15 repeat unitsgroup O:50 export; Lipopolysaccharide with long O-antigen consisting of 25 repeat units group O:50 lpt translocase via ATP binding cassette

Source identifiers: BiGG EX_LPS50__L_e, BiGG LPS50TL
MetaNetX MNXR156539
